Caption: A model for the role of LUH in regulating mucilage modification in seed coat epidermal cells. Epidermal seed coat differentiation is controlled by a multimeric complex that includes MYB5, bHLH proteins (TT8/EGL3), and a WD40 repeat protein, TTG1 (). This complex is thought to positively regulate GL2. GL2 in turn activates MUM4, an NDP-l-Rha synthase required for the synthesis of RG-I (). Although MYB61 also regulates seed coat differentiation and mucilage synthesis, it is thought to function via a separate pathway (). MUM2 encodes a secreted glycosidase that removes Gal residues from the RG-I side chains in the apoplast (; ). We propose that LUH may promote MUM2 expression indirectly through the repression of a negative regulator (repressor). LUH is likely to perform this function by forming a regulatory complex with either SEU or SLK proteins and an as yet unidentified transcription factor (TF). According to this model, reduced LUH activity would lead to increased expression of the MUM2 repressor, and as a consequence, MUM2 expression would be reduced. While not unambiguously demonstrated, it is likely that LUG is also capable of regulating MUM2 activity.
Paper: The Transcriptional Regulator LEUNIG_HOMOLOG Regulates Mucilage Release from the Arabidopsis Testa. Murray Walker, et al. Plant Physiol. 2011 May;156(1):46-60. PMC3091065, F8
Pathway figure: A model for the role of LUH in regulating mucilage modification in seed coat epidermal cells
